4-hydroxyphenyl-[4-hydroxyphenylalkanoate synthase] (cpd42600) in ModelSEED biochemistry

Formed in:
- ATP + 4-Hydroxybenzoate + holo-[4-hydroxyphenylalkanoate synthase] <=> PPi + AMP + 4-hydroxyphenyl-[4-hydroxyphenylalkanoate synthase] (rxn53746)
- 4-hydroxybenzoyl-adenylate + holo-[4-hydroxyphenylalkanoate synthase] <=> AMP + H+ + 4-hydroxyphenyl-[4-hydroxyphenylalkanoate synthase] (rxn53747)
Consumed in:
- 16 NADPH + 24 H+ + 8 Malonyl-CoA + 4-hydroxyphenyl-[4-hydroxyphenylalkanoate synthase] <=> 8 H2O + 16 NADP + 8 CoA + 8 CO2 + 17-(4-hydroxyphenyl)heptadecanoyl-[4-hydroxyphenylalkanoate synthase] (rxn52964)
- 18 NADPH + 27 H+ + 9 Malonyl-CoA + 4-hydroxyphenyl-[4-hydroxyphenylalkanoate synthase] <=> 9 H2O + 18 NADP + 9 CoA + 9 CO2 + 19-(4-hydroxyphenyl)nonadecanoyl-[4-hydroxyphenylalkanoate synthase] (rxn52965)